Organism: Homo sapiens

Receptors in cell-cell communication lists:
1. FZD6 (Frizzled-6): listed by CellCall (via LIANA), CellTalkDB, EMBRACE (via LIANA), LRdb, NicheNet v2, OmniPath ligrecextra, Ramilowski 2015, iTALK; putative; stimulation; PMID 32196115
2. FZD1+LRP6: listed by CellCall (via LIANA), CellChatDB (via LIANA), CellChatDB v2, Cellinker (via LIANA), LIANA consensus, OmniPath ligrecextra; WNT signalling; secreted signaling; KEGG: hsa04310; PMID 23209147
3. FZD10+LRP6: listed by CellCall (via LIANA), CellChatDB (via LIANA), CellChatDB v2, Cellinker (via LIANA), LIANA consensus, OmniPath ligrecextra; WNT signalling; secreted signaling; KEGG: hsa04310; PMID 23209147
4. FZD2+LRP6: listed by CellCall (via LIANA), CellChatDB (via LIANA), CellChatDB v2, Cellinker (via LIANA), LIANA consensus, OmniPath ligrecextra; WNT signalling; secreted signaling; KEGG: hsa04310; PMID 23209147
5. FZD3+LRP6: listed by CellCall (via LIANA), CellChatDB (via LIANA), CellChatDB v2, Cellinker (via LIANA), LIANA consensus, OmniPath ligrecextra; WNT signalling; secreted signaling; KEGG: hsa04310; PMID 23209147
6. FZD4+LRP6: listed by CellCall (via LIANA), CellChatDB (via LIANA), CellChatDB v2, Cellinker (via LIANA), LIANA consensus, OmniPath ligrecextra; WNT signalling; secreted signaling; KEGG: hsa04310; PMID 23209147
7. FZD5+LRP6: listed by CellCall (via LIANA), CellChatDB (via LIANA), CellChatDB v2, Cellinker (via LIANA), LIANA consensus, OmniPath ligrecextra; WNT signalling; secreted signaling; KEGG: hsa04310; PMID 23209147
8. FZD6+LRP6: listed by CellCall (via LIANA), CellChatDB (via LIANA), CellChatDB v2, Cellinker (via LIANA), LIANA consensus, OmniPath ligrecextra; WNT signalling; secreted signaling; KEGG: hsa04310; PMID 23209147
9. FZD7+LRP6: listed by CellCall (via LIANA), CellChatDB (via LIANA), CellChatDB v2, Cellinker (via LIANA), LIANA consensus, OmniPath ligrecextra; WNT signalling; secreted signaling; KEGG: hsa04310; PMID 23209147
10. FZD8+LRP6: listed by CellCall (via LIANA), CellChatDB (via LIANA), CellChatDB v2, Cellinker (via LIANA), LIANA consensus, OmniPath ligrecextra; WNT signalling; secreted signaling; KEGG: hsa04310; PMID 23209147
11. FZD9+LRP6: listed by CellCall (via LIANA), CellChatDB (via LIANA), CellChatDB v2, Cellinker (via LIANA), LIANA consensus, OmniPath ligrecextra; WNT signalling; secreted signaling; KEGG: hsa04310; PMID 23209147
12. FZD1+LRP5: listed by CellCall (via LIANA), CellChatDB (via LIANA), CellChatDB v2, LIANA consensus, OmniPath ligrecextra; WNT signalling; secreted signaling; KEGG: hsa04310; PMID 23209147
13. FZD10+LRP5: listed by CellCall (via LIANA), CellChatDB (via LIANA), CellChatDB v2, LIANA consensus, OmniPath ligrecextra; WNT signalling; secreted signaling; KEGG: hsa04310; PMID 23209147
14. FZD2+LRP5: listed by CellCall (via LIANA), CellChatDB (via LIANA), CellChatDB v2, LIANA consensus, OmniPath ligrecextra; WNT signalling; secreted signaling; KEGG: hsa04310; PMID 23209147
15. FZD3+LRP5: listed by CellCall (via LIANA), CellChatDB (via LIANA), CellChatDB v2, LIANA consensus, OmniPath ligrecextra; WNT signalling; secreted signaling; KEGG: hsa04310; PMID 23209147
16. FZD4+LRP5: listed by CellCall (via LIANA), CellChatDB (via LIANA), CellChatDB v2, LIANA consensus, OmniPath ligrecextra; WNT signalling; secreted signaling; KEGG: hsa04310; PMID 23209147
17. FZD5+LRP5: listed by CellCall (via LIANA), CellChatDB (via LIANA), CellChatDB v2, LIANA consensus, OmniPath ligrecextra; WNT signalling; secreted signaling; KEGG: hsa04310; PMID 23209147
18. FZD6+LRP5: listed by CellCall (via LIANA), CellChatDB (via LIANA), CellChatDB v2, LIANA consensus, OmniPath ligrecextra; WNT signalling; secreted signaling; KEGG: hsa04310; PMID 23209147
19. FZD7+LRP5: listed by CellCall (via LIANA), CellChatDB (via LIANA), CellChatDB v2, LIANA consensus, OmniPath ligrecextra; WNT signalling; secreted signaling; KEGG: hsa04310; PMID 23209147
20. FZD8+LRP5: listed by CellCall (via LIANA), CellChatDB (via LIANA), CellChatDB v2, LIANA consensus, OmniPath ligrecextra; WNT signalling; secreted signaling; KEGG: hsa04310; PMID 23209147
21. FZD9+LRP5: listed by CellCall (via LIANA), CellChatDB (via LIANA), CellChatDB v2, LIANA consensus, OmniPath ligrecextra; WNT signalling; secreted signaling; KEGG: hsa04310; PMID 23209147
22. LRP5 (Low-density lipoprotein receptor-related protein 5): listed by CellCall (via LIANA), ConnectomeDB2025, NicheNet v2, connectomeDB2020; secreted ligand; PMID 26861315
23. FZD1 (Frizzled-1): listed by Kirouac 2010 (via LIANA), NicheNet v2, OmniPath ligrecextra; stimulation
24. FZD2 (Frizzled-2): listed by CellCall (via LIANA), NicheNet v2, connectomeDB2020; secreted ligand; PMID 26861315
25. CER1 (Cerberus): listed by CellPhoneDB v5; Signaling by WNT inhibition; ligand-ligand; inhibitory; PMID 10067895
26. FRZB (Secreted frizzled-related protein 3): listed by CellPhoneDB v5; Signaling by WNT inhibition; ligand-ligand; inhibitory; PMID 12775774
27. FZD10 (Frizzled-10): listed by NicheNet v2
28. FZD3 (Frizzled-3): listed by NicheNet v2
29. FZD4 (Frizzled-4): listed by NicheNet v2
30. FZD5 (Frizzled-5): listed by NicheNet v2
31. FZD7 (Frizzled-7): listed by NicheNet v2
32. FZD8 (Frizzled-8): listed by NicheNet v2
33. FZD9 (Frizzled-9): listed by NicheNet v2
34. LRP5+FZD1: listed by CellPhoneDB v5; Signaling by WNT; ligand-receptor; PMID 24532711
35. LRP5+FZD10: listed by CellPhoneDB v5; Signaling by WNT; ligand-receptor; PMID 24532711
36. LRP5+FZD2: listed by CellPhoneDB v5; Signaling by WNT; ligand-receptor; PMID 24532711
37. LRP5+FZD3: listed by CellPhoneDB v5; Signaling by WNT; ligand-receptor; PMID 24532711
38. LRP5+FZD4: listed by CellPhoneDB v5; Signaling by WNT; ligand-receptor; PMID 24532711
39. LRP5+FZD5: listed by CellPhoneDB v5; Signaling by WNT; ligand-receptor; PMID 24532711
40. LRP5+FZD6: listed by CellPhoneDB v5; Signaling by WNT; ligand-receptor; PMID 24532711
41. LRP5+FZD7: listed by CellPhoneDB v5; Signaling by WNT; ligand-receptor; PMID 24532711
42. LRP5+FZD8: listed by CellPhoneDB v5; Signaling by WNT; ligand-receptor; PMID 24532711
43. LRP5+FZD9: listed by CellPhoneDB v5; Signaling by WNT; ligand-receptor; PMID 24532711
44. LRP6 (Low-density lipoprotein receptor-related protein 6): listed by NicheNet v2
45. LRP6+FZD1: listed by CellPhoneDB v5; Signaling by WNT; ligand-receptor; PMID 24532711
46. LRP6+FZD10: listed by CellPhoneDB v5; Signaling by WNT; ligand-receptor; PMID 24532711
47. LRP6+FZD2: listed by CellPhoneDB v5; Signaling by WNT; ligand-receptor; PMID 24532711
48. LRP6+FZD3: listed by CellPhoneDB v5; Signaling by WNT; ligand-receptor; PMID 24532711
49. LRP6+FZD4: listed by CellPhoneDB v5; Signaling by WNT; ligand-receptor; PMID 24532711
50. LRP6+FZD5: listed by CellPhoneDB v5; Signaling by WNT; ligand-receptor; PMID 24532711
51. LRP6+FZD6: listed by CellPhoneDB v5; Signaling by WNT; ligand-receptor; PMID 24532711
52. LRP6+FZD7: listed by CellPhoneDB v5; Signaling by WNT; ligand-receptor; PMID 24532711
53. LRP6+FZD8: listed by CellPhoneDB v5; Signaling by WNT; ligand-receptor; PMID 24532711
54. LRP6+FZD9: listed by CellPhoneDB v5; Signaling by WNT; ligand-receptor; PMID 24532711
55. SFRP1 (Secreted frizzled-related protein 1): listed by CellPhoneDB v5; Signaling by WNT inhibition; ligand-ligand; inhibitory; PMID 12775774
56. SFRP2 (Secreted frizzled-related protein 2): listed by CellPhoneDB v5; Signaling by WNT inhibition; ligand-ligand; inhibitory; PMID 12775774
57. SFRP4 (Secreted frizzled-related protein 4): listed by CellPhoneDB v5; Signaling by WNT inhibition; ligand-ligand; inhibitory; PMID 12775774
58. SFRP5 (Secreted frizzled-related protein 5): listed by CellPhoneDB v5; Signaling by WNT inhibition; ligand-ligand; inhibitory; PMID 12775774
59. WIF1 (Wnt inhibitory factor 1): listed by CellPhoneDB v5; Signaling by WNT inhibition; ligand-ligand; inhibitory; PMID 12775774

Ligand: WNT16
Protein name: Protein Wnt-16